A drug

Properties:
Formula: C5H8N2O7P2. 4H2O. 2Na
Exact mass: 388.0025
Mol weight: 388.11

Efficacy:
Antiresorptive, Osteoporosis agent, Farnesylpyrophosphate synthetase inhibitor

Targets:
FDPS

Pathways of the targets:
Terpenoid backbone biosynthesis (hsa00900)

Class:
Musculo-skeletal system agent
DG03232  Osteoporosis agent
DG01600  Bisphosphonate

This drug is Zoledronate disodium (USAN).
KEGG drug D06378
Also called: Zoledronate disodium hydrate

Classification:
Anatomical Therapeutic Chemical (ATC) classification > M MUSCULO-SKELETAL SYSTEM > M05 DRUGS FOR TREATMENT OF BONE DISEASES > M05B DRUGS AFFECTING BONE STRUCTURE AND MINERALIZATION > M05BA Bisphosphonates > M05BA08 Zoledronic acid
Drug groups > Musculo-skeletal system agent > DG03232  Osteoporosis agent > DG01600  Bisphosphonate > DG00787  Zoledronic acid
Target-based classification of drugs > Enzymes > Transferases (EC2) > Alkyl/Aryl transferases > FDPS

Comment:
Bisphosphonate
ATC code: M05BA08
Chemical structure group: DG00787
Product (DG00787): D01968<JP/US>

Cross-references:
CAS: 165800-07-7
PubChem: 47208035
LigandBox: D06378
